Porphyrin and chlorophyll metabolism in an organism that the file does not name
Subsystem of OptFlux repository model iCyc792, a genome-scale metabolic model of an organism that the file does not name. It holds 54 reactions and 50 genes.
The model file names no subsystems; reactions are grouped by the subsystem or pathway that their identifiers have in BiGG, VMH, KEGG or MetaCyc, so a group may be only a fragment of its pathway.

1. 5-Aminolevulinate hydro-lyase(adding 5-aminolevulinate and, EC 4.2.1.24
   2 5-Aminolevulinate -> 2 H2O + H+ + Porphobilinogen  (cytosol)
   Genes: PCC7424_4525 or PCC7424_3843

2. Porphobilinogen ammonia-lyase (polymerizing), EC 4.3.1.8
   H2O + 4 Porphobilinogen -> 4 NH3 + Hydroxymethylbilane  (cytosol)
   Genes: PCC7424_0208

3. Hydroxymethylbilane hydro-lyase(cyclizing), EC 4.2.1.75
   Hydroxymethylbilane -> H2O + UroporphyrinogenIII  (cytosol)
   Genes: PCC7424_2558

4. S-Adenosyl-L-methionine:uroporphyrin-III C-methyltransferase, EC 2.1.1.107
   2 S-Adenosyl-L-methionine + UroporphyrinogenIII -> 2 H+ + 2 S-Adenosyl-homocysteine + Precorrin 2  (cytosol)
   Genes: PCC7424_1682 or PCC7424_2558

5. precorrin-3B C17-methyltransferase, EC 2.1.1.131
   S-Adenosyl-L-methionine + Precorrin 3A <-> H+ + S-Adenosyl-homocysteine + Cobalt-precorrin 4  (cytosol)
   Genes: PCC7424_0379

6. cobalt-precorrin-4 methyltransferase, EC 2.1.1.133
   S-Adenosyl-L-methionine + Cobalt-precorrin 4 <-> S-Adenosyl-homocysteine + Cobalt-precorrin 5  (cytosol)
   Genes: PCC7424_4344

7. S-Adenosyl-L-methionine:uroporphyrin-III C-methyltransferase, EC 2.1.1.107
   NAD + Precorrin 2 <-> NADH + H+ + Sirohydrochlorin  (cytosol)
   Genes: PCC7424_1682 or PCC7424_2558

8. sirohydrochlorin cobalt-lyase, EC 4.99.1.3
   2 H+ + Sirohydrochlorin + Co2+ <-> Precorrin 2  (cytosol)
   Genes: PCC7424_4496

9. S-adenosyl-L-methionine:cobalt-factor-II C20-methyltransferase, EC 2.1.1.130
   S-Adenosyl-L-methionine + Precorrin 2 -> H+ + S-Adenosyl-homocysteine + Precorrin 3A  (cytosol)
   Genes: PCC7424_4665

10. Uroporphyrinogen-III carboxy-lyase, EC 4.1.1.37
   4 H+ + UroporphyrinogenIII -> 4 CO2 + CoproporphyrinogenIII  (cytosol)
   Genes: PCC7424_2671

11. Coproporphyrinogen:oxygen oxidoreductase(decarboxylating), EC 1.3.3.3
   O2 + 2 H+ + CoproporphyrinogenIII -> 2 H2O + 2 CO2 + ProtoporphyrinogenIX  (cytosol)
   Genes: PCC7424_3053

12. Protoporphyrin ferro-lyase, EC 4.99.1.1
   Fe2+ + Protoporphyrin -> 2 H+ + Heme  (cytosol)
   Genes: PCC7424_2167 or PCC7424_0668

13. protoheme IX farnesyltransferase, EC 2.5.1.-
   H2O + Heme + Farnesyldiphosphate <-> PPi + hemeO  (cytosol)
   Genes: PCC7424_3688

14. rxn06456
   Hemoglobin <-> Heme + Globin  (cytosol)

15. (S)-4-Amino-5-oxopentanoate 4,5-aminomutase, EC 5.4.3.8
   5-Aminolevulinate <-> L-Glutamate1-semialdehyde  (cytosol)
   Genes: PCC7424_2971

16. Mg-protoporphyrin IX magnesium-lyase, EC 6.6.1.1
   H2O + ATP + Protoporphyrin + Mg -> 2 H+ + ADP + Phosphate + Mg-protoporphyrin IX  (cytosol)
   Genes: PCC7424_0648

17. S-adenosyl-L-methionine:magnesium-protoporphyrin-IX, EC 2.1.1.11
   S-Adenosyl-L-methionine + Mg-protoporphyrin IX -> S-Adenosyl-homocysteine + Mg-Protoporphyrin IX 13-monomethyl ester  (cytosol)
   Genes: PCC7424_0965

18. magnesium-protoporphyrin-IX 13-monomethyl ester,NADPH:oxygen, EC 1.14.13.81
   O2 + H+ + NADPH + Mg-Protoporphyrin IX 13-monomethyl ester -> H2O + NADP + 13(1)-Hydroxy-Mg-protoporphyrin IX 13-monomethyl ester  (cytosol)
   Genes: (PCC7424_3134) or (PCC7424_2605)

19. magnesium-protoporphyrin-IX 13-monomethyl ester,NADPH:oxygen, EC 1.14.13.81
   O2 + H+ + NADPH + 13(1)-Hydroxy-Mg-protoporphyrin IX 13-monomethyl ester -> 2 H2O + NADP + 13(1)-Oxo-Mg-protoporphyrin IX 13-monomethyl ester  (cytosol)
   Genes: (PCC7424_3134) or (PCC7424_2605)

20. magnesium-protoporphyrin-IX 13-monomethyl ester,NADPH:oxygen, EC 1.14.13.81
   O2 + H+ + NADPH + 13(1)-Oxo-Mg-protoporphyrin IX 13-monomethyl ester -> 2 H2O + NADP + Divinylprotochlorophyllide  (cytosol)
   Genes: (PCC7424_3134) or (PCC7424_2605)

21. chlorophyllide-a:NADP+ oxidoreductase, EC 1.3.1.75
   H+ + NADPH + Divinylprotochlorophyllide -> NADP + Protochlorophyllide  (cytosol)
   Genes: PCC7424_5164

22. protochlorophyllide reductase, EC 1.3.1.33
   H+ + NADPH + Protochlorophyllide -> NADP + Chlorophyllide  (cytosol)
   Genes: PCC7424_4969

23. chlorophyllide-a:phytyl-diphosphate phytyltransferase, EC 2.5.1.62
   H+ + Chlorophyllide + Phytyl diphosphate <-> PPi + Chlorophyll a  (cytosol)
   Genes: PCC7424_1236

24. protochlorophyllide reductase, EC 1.18.-.-
   3 H2O + 2 ATP + Protochlorophyllide <-> 0.5 O2 + H+ + 2 ADP + 2 Phosphate + Chlorophyllide  (cytosol)
   Genes: PCC7424_0359 and PCC7424_2373 and PCC7424_2375

25. chlorophyllide-a:NADP+ oxidoreductase, EC 1.3.1.75
   H+ + NADPH + Divinyl chlorophyllide a <-> NADP + Chlorophyllide  (cytosol)
   Genes: PCC7424_5164

26. precorrin-6Y:NADP+ oxidoreductase, EC 1.3.1.54
   H+ + NADPH + Precorrin 6A -> NADP + Precorrin 6B  (cytosol)
   Genes: PCC7424_0523

27. S-Adenosyl-L-methionine:1-precorrin-6Y C5,15-methyltransferase, EC 2.1.1.132
   2 S-Adenosyl-L-methionine + Precorrin 6B -> 2 H+ + CO2 + 2 S-Adenosyl-homocysteine + Precorrin 8  (cytosol)
   Genes: PCC7424_5061

28. Precorrin 8X 11,12-methylmutase, EC 5.4.1.2
   H+ + Precorrin 8 -> Hydrogenobyrinate  (cytosol)
   Genes: PCC7424_4511 or PCC7424_5060

29. hydrogenobyrinic acid a,c-diamide synthase, EC 6.3.5.9
   2 H2O + 2 ATP + 2 L-Glutamine + Hydrogenobyrinate -> 2 L-Glutamate + 2 H+ + 2 ADP + 2 Phosphate + Hydrogenobyrinate diamide  (cytosol)
   Genes: PCC7424_1500

30. L-Glutamate:tRNA(Glu) ligase (AMP-forming), EC 6.1.1.17
   L-Glutamate + ATP + tRNA-Glu -> PPi + AMP + L-Glutamyl-tRNA-Glu  (cytosol)
   Genes: PCC7424_4302

31. L-glutamate-semialdehyde: NADP+, EC 1.2.1.70
   H+ + NADPH + L-Glutamyl-tRNA-Glu -> NADP + tRNA-Glu + L-Glutamate1-semialdehyde  (cytosol)
   Genes: PCC7424_5179

32. Cobyrinic acid A,C-diamide synthase, EC 6.3.1.-
   2 H2O + 2 ATP + 2 L-Glutamine + Cobyrinate <-> 2 L-Glutamate + 2 H+ + 2 ADP + 2 Phosphate + Cob(II)yrinate diamide  (cytosol)
   Genes: PCC7424_1500

33. hydrogenobyrinic-acid-a,c-diamide:cobalt cobalt-ligase (ADP-forming), EC 6.6.1.2
   H2O + ATP + Co2+ + Hydrogenobyrinate diamide -> 3 H+ + ADP + Phosphate + Cob(II)yrinate diamide  (cytosol)
   Genes: PCC7424_5234

34. S-Adenosyl-L-methionine:precorrin-3B C17-methyltransferase, EC 2.1.1.131
   S-Adenosyl-L-methionine + Precorrin 3B -> 2 H+ + S-Adenosyl-homocysteine + Precorrin 4  (cytosol)
   Genes: PCC7424_0379

35. S-adenosyl-L-methionine:precorrin-4 C11 methyltransferase, EC 2.1.1.133
   S-Adenosyl-L-methionine + Precorrin 4 -> H+ + S-Adenosyl-homocysteine + Precorrin 5  (cytosol)
   Genes: PCC7424_4344

36. ATP:cob(I)yrinic acid-a,c-diamide Cobeta-adenosyltransferase, EC 2.5.1.17
   ATP + Cob(I)yrinate diamide -> H+ + Triphosphate + Adenosyl cobyrinate diamide  (cytosol)
   Genes: PCC7424_1061

37. adenosylcobyric acid synthase (glutamine-hydrolysing), EC 6.3.5.10
   4 H2O + 4 ATP + 4 L-Glutamine + Adenosyl cobyrinate diamide -> 4 L-Glutamate + 4 H+ + 4 ADP + 4 Phosphate + Adenosylcobyric acid  (cytosol)
   Genes: PCC7424_3640

38. adenosylcobinamide amidohydrolase, EC 3.5.1.90
   Adenosylcobyric acid + 1-Aminopropan-2-ol -> H2O + Adenosyl cobinamide  (cytosol)
   Genes: PCC7424_1441

39. Adenosyl cobinamide kinase, EC 2.7.1.156
   ATP + Adenosyl cobinamide -> H+ + ADP + Adenosyl cobinamide phosphate  (cytosol)
   Genes: PCC7424_1177

40. Adenosyl cobinamide phosphate guanyltransferase, EC 2.7.7.62
   H+ + GTP + Adenosyl cobinamide phosphate -> PPi + Adenosylcobinamide-GDP  (cytosol)
   Genes: PCC7424_1177

41. Adenosylcobalamin 5'-phosphate synthase, EC 2.7.8.26
   Adenosylcobinamide-GDP + alpha-Ribazole -> GMP + Calomide  (cytosol)
   Genes: PCC7424_3225

42. adenosylcobyric acid:(R)-1-aminopropan-2-yl phosphate ligase, EC 6.3.1.10
   ATP + Adenosylcobyric acid + (R)-1-Aminopropan-2-yl phosphate -> 2 H+ + ADP + Phosphate + Adenosyl cobinamide phosphate  (cytosol)
   Genes: PCC7424_1441

43. adenosylcobyric acid:(R)-1-aminopropan-2-ol ligase (ADP-forming), EC 6.3.1.10
   ATP + Adenosylcobyric acid + 1-Aminopropan-2-ol -> H+ + ADP + Phosphate + Adenosyl cobinamide  (cytosol)
   Genes: PCC7424_1441

44. precorrin-6A reductase, EC 1.3.1.54
   H+ + NADPH + Cobalt-precorrin 6 <-> NADP + Cobalt-precorrin 6B  (cytosol)
   Genes: PCC7424_0523

45. precorrin-8X methylmutase, EC 5.4.1.2
   Cobalt-precorrin 8 <-> Cobyrinate  (cytosol)
   Genes: PCC7424_4511 or PCC7424_5060

46. Hemoglobin:oxygen oxidoreductase (alpha-methylene-oxydizing,, EC 1.14.99.3
   3 O2 + FADH2 + Hemoglobin -> 3 H2O + FAD + fe3 + CO + Biliverdin + Globin  (cytosol)
   Genes: PCC7424_2604 or PCC7424_3635

47. (3Z)-phycocyanobilin:ferredoxin oxidoreductase, EC 1.3.7.5
   4 H+ + 2 Reduced ferredoxin + Biliverdin <-> 2 Oxidized ferredoxin + (3Z)-Phycocyanobilin  (cytosol)
   Genes: PCC7424_1047

48. Bilirubin:NADP+ oxidoreductase, EC 1.3.1.24
   H+ + NADPH + Biliverdin -> NADP + Bilirubin  (cytosol)
   Genes: PCC7424_1770

49. Bilirubin:NAD+ oxidoreductase, EC 1.3.1.24
   NADH + H+ + Biliverdin -> NAD + Bilirubin  (cytosol)
   Genes: PCC7424_1770

50. Fe(II):oxygen oxidoreductase, EC 1.16.3.1
   O2 + 4 H+ + 4 Fe2+ <-> 2 H2O + 4 fe3  (cytosol)
   Genes: PCC7424_1076 or PCC7424_2510 or PCC7424_5224

51. Nicotinate-nucleotide:dimethylbenzimidazole, EC 2.4.2.21
   Nicotinate ribonucleotide + Dimethylbenzimidazole <-> H+ + Niacin + alpha-Ribazole 5'-phosphate  (cytosol)
   Genes: PCC7424_2681

52. alpha-ribazole 5-phosphate phosphatase, EC 3.1.3.73
   H2O + alpha-Ribazole 5'-phosphate -> H+ + Phosphate + alpha-Ribazole  (cytosol)
   Genes: PCC7424_2647 or PCC7424_4654

53. (3Z)-phycoerythrobilin:ferredoxin oxidoreductase, EC 1.3.7.3
   2 H+ + 15,16-Dihydrobiliverdin + Reducedferredoxin <-> (3Z)-Phycoerythrobilin + Oxidizedferredoxin  (cytosol)
   Genes: PCC7424_5729

54. L-threonine-O-3-phosphate carboxy-lyase, EC 4.1.1.81
   H+ + L-Threonine phosphate -> CO2 + (R)-1-Aminopropan-2-yl phosphate  (cytosol)
   Genes: PCC7424_0722